MNXR118660: reaction in the MetaNetX namespace

Reaction: a [chaperone-ATP]-[co-chaperone]-[scaffold protein-(2Fe-2S)] complex (MNXM147924) = a [co-chaperone]-[scaffold protein-(2Fe-2S)] complex (MNXM147925) + an [Fe-S cluster biosynthesis chaperone]-ATP (MNXM148053)
Not balanced or not checked.
Compounds:
- a [chaperone-ATP]-[co-chaperone]-[scaffold protein-(2Fe-2S)] complex (MNXM147924; metacycM:Chap-ATP-Co-chaperone-SP-2Fe2S-Complex)
- a [co-chaperone]-[scaffold protein-(2Fe-2S)] complex (MNXM147925; metacycM:Co-chaperone-SP-2Fe2S-Complex)
- an [Fe-S cluster biosynthesis chaperone]-ATP (MNXM148053; metacycM:FeS-Cluster-Chaperones-ATP)

The same reaction in each source database:
- MetaCyc RXN-14389: a [co-chaperone]-[scaffold protein-(2Fe-2S)] complex + an [Fe-S cluster biosynthesis chaperone]-ATP => a [chaperone-ATP]-[co-chaperone]-[scaffold protein-(2Fe-2S)] complex
